Caption: Starch biosynthesis pathway in leaf plastids according to the “Classic model” (black arrow) and alternative model (blue arrow; see [,]). CBC: Calvin–Benson cycle; FBA: Fructose-1,6-bisphosphate aldolase; FBPase: Fructose 1,6-bisphosphatase; PGI: Phosphoglucoisomerase; PGM: Phosphoglucomutase; SuSy: Sucrose synthase; GBSS: Granule bound starch synthase; SS: Starch synthase; BE: Starch branching enzyme; and DBE: Starch-debranching enzyme.
Paper: Recent Advances in Carbon and Nitrogen Metabolism in C3 Plants. Marouane Baslam, et al. Int J Mol Sci. 2021 Jan;22(1):318. PMC7795015, F6
Pathway figure: Starch biosynthesis pathway in leaf plastids according to the “Classic model” (black arrow) and alternative model (blue arrow; see )
